Reaction: a (2R)-2-hydroxy even numbered straight chain 2,3,4-saturated fatty acid + a phytosphingosine = a (2'R)-2'-hydroxy-phytoceramide + H2O
Not balanced or not checked.
Compounds:
- a (2R)-2-hydroxy even numbered straight chain 2,3,4-saturated fatty acid (MNXM14445; metacycM:R2OH-Straight-Chain-234-Sat-FA), C4H6O3*, charge -1, SMILES [*]CC[C@@H](O)C(=O)[O-]
- a phytosphingosine (MNXM743997; metacycM:Phytosphingosines), C18H39NO3*, charge 1, SMILES [*]CCCCCCCCCCCCCC[C@@H](O)[C@@H](O)[C@@H]([NH3+])CO
- a (2'R)-2'-hydroxy-phytoceramide (MNXM726458; metacycM:Alpha-hydroxyphytoceramides), C20H39NO5*2, charge 0, SMILES [*]CCCCCCCCCCCCCC[C@@H](O)[C@@H](O)[C@H](CO)NC(=O)[C@H]([*])O
- H2O (WATER; mnx:WATER), H2O, charge 0, SMILES [H]O[H]

The same reaction in each source database:
- MetaCyc: a (2'R)-2'-hydroxy-phytoceramide + H2O => a phytosphingosine + a (2R)-2-hydroxy even numbered straight chain 2,3,4-saturated fatty acid

Names: ceramidase
EC numbers: 3.5.1.23 (ceramidase)
Source identifiers: MetaCyc RXN-20504
MetaNetX MNXR164864
